VTN: pathway-derived functional interactions
Reactome functional interaction network. Organism: Homo sapiens.

VTN acts on [activation, same complex, same reaction, shared input] ITGAV, ITGB3.
VTN acts on [activation, same complex, shared input] HSP90AA1, KDR, VEGFA.
VTN acts on [activation] CDKN1B, F11R, ILK, PI4KA, PI4KB, PIK3C2A, PTK2B, RHOA, ROCK1, SRC.
VTN is functionally linked, without direction, to [same complex, shared input] C5, C6, C7, C8A, C8B, C8G, C9, EFEMP1, EFEMP2, FBLN1, FBLN2, FBLN5, ITGA2B, ITGA3, ITGA8, ITGB1, ITGB5, ITGB6, ITGB8, MFAP2, MFAP5, NCL, PLAU, PLAUR, SDC1, SDC2, SDC4, SERPINE1.